Activation of Nf-kappa-B via ubiquitination and degradation of the NF-kappa-B inhibitor (Human)
GO-CAM causal activity model. Organism: Homo sapiens.
Gene products: CUL1, FBXW11, IKBKB, MAP3K7, NFKB1, NFKBIA, RBX1, RELA

Activities:
1. ubiquitin ligase complex scaffold activity, enabled by CUL1 [direct assay: PMID 10644755]
   input: FBXW11 [PMID 10644755]; RBX1 [PMID 10644755]
   part of: proteasome-mediated ubiquitin-dependent protein catabolic process (part of positive regulation of canonical NF-kappaB signal transduction) [PMID 10644755]
   directly positively regulates (+) step 4 (FBXW11 ubiquitin-like ligase-substrate adaptor activity) [direct assay: PMID 10644755]
2. protein serine/threonine kinase activity, enabled by MAP3K7 [direct assay: PMID 11460167]
   input: IKBKB [PMID 11460167]
   part of: positive regulation of canonical NF-kappaB signal transduction (part of defense response to bacterium) [PMID 11460167]
   directly positively regulates (+) step 3 (IKBKB IkappaB kinase activity)
3. IkappaB kinase activity, enabled by IKBKB [direct assay: PMID 9346484]
   input: NFKBIA [PMID 9346484]
   occurs in: cytoplasm [PMID 9804806]
   part of: positive regulation of canonical NF-kappaB signal transduction [PMID 9346484]
   provides input for step 4 (FBXW11 ubiquitin-like ligase-substrate adaptor activity)
4. ubiquitin-like ligase-substrate adaptor activity, enabled by FBXW11 [direct assay: PMID 10321728, PMID 10644755]
   input: NFKBIA [PMID 10644755]
   part of: proteasome-mediated ubiquitin-dependent protein catabolic process (part of positive regulation of canonical NF-kappaB signal transduction) [PMID 10644755]
   provides input for step 5 (RBX1 ubiquitin protein ligase activity) [direct assay: PMID 10321728, PMID 10644755]
5. ubiquitin protein ligase activity, enabled by RBX1 [direct assay: PMID 10230407, PMID 11027288]
   input: NFKBIA [PMID 10644755]
   part of: proteasome-mediated ubiquitin-dependent protein catabolic process (part of positive regulation of canonical NF-kappaB signal transduction) [PMID 10230407]
   directly negatively regulates (-) step 6 (NFKBIA protein sequestering activity) [direct assay: PMID 10230407, PMID 11027288]
6. protein sequestering activity, enabled by NFKBIA [direct assay: PMID 1493333]
   input: RELA [PMID 1493333]; NFKB1 [PMID 1493333]
   occurs in: cytoplasm [PMID 1493333]
   part of: negative regulation of canonical NF-kappaB signal transduction [PMID 25038658]
   directly negatively regulates (-) step 8 (NFKB1 DNA-binding transcription factor activity); step 7 (RELA DNA-binding transcription factor activity)
7. DNA-binding transcription factor activity, enabled by RELA [direct assay: PMID 12048232]
   occurs in: chromatin [PMID 8413223]
   part of: canonical NF-kappaB signal transduction [PMID 1406630]
8. DNA-binding transcription factor activity, enabled by NFKB1 [direct assay: PMID 17426251]
   occurs in: chromatin [PMID 8413223]
   part of: canonical NF-kappaB signal transduction [PMID 34721373]